# ZBTB38
Type: protein
Organism: Homo sapiens
Identifier: Q8NAP3
Protein name: Zinc finger and BTB domain-containing protein 38

Curated causal relations that act on it:
- RBBP6 (E3 ubiquitin-protein ligase RBBP6) destabilizes ZBTB38 by ubiquitination.
  Evidence (PMID 24726359; Homo sapiens): Thus, RBBP6 induces ZBTB38 protein degradation, and this depends on the activity of the proteasome.We next tested whether RBBP6 might directly ubiquitinate ZBTB38. We show that ZBTB38 is directly ubiquitinated by RBBP6 in human and mouse cells, in a process that is independent of p53 and MDM2, and leads to proteasomal degradation.